CKD732
Mus musculus, Comparative Toxicogenomics Database, MeSH C487952

CKD732 results in decreased activity of protein:
- Metap2 (PMID 31048375)

Effects on cell and tissue processes:
- CKD732 promotes the reaction [Norepinephrine results in increased aerobic respiration], in Adipocytes, Brown, Cells, Cultured (PMID 31048375)
- CKD732 inhibits the reaction [Norepinephrine results in decreased cellular response to norepinephrine stimulus], in Adipocytes, Brown, Cells, Cultured (PMID 31048375)
- [CKD732 inhibits the reaction [Norepinephrine results in decreased cellular response to norepinephrine stimulus]] inhibits the reaction [Norepinephrine results in increased expression of UCP1 mRNA], in Adipocytes, Brown, Cells, Cultured (PMID 31048375)
- [Dietary Fats results in increased susceptibility to CKD732] which affects fatty acid metabolic process, in Adipose Tissue, Brown (PMID 31048375)
- [[Dietary Fats results in increased susceptibility to CKD732] which affects fatty acid metabolic process] which results in increased abundance of acylcarnitine, in Adipose Tissue, Brown (PMID 31048375)
- [[Dietary Fats results in increased susceptibility to CKD732] which affects fatty acid metabolic process] which results in increased abundance of Ceramides, in Adipose Tissue, Brown (PMID 31048375)
- [[Dietary Fats results in increased susceptibility to CKD732] which affects fatty acid metabolic process] which results in increased abundance of dihydroceramide, in Adipose Tissue, Brown (PMID 31048375)
- [[Dietary Fats results in increased susceptibility to CKD732] which affects fatty acid metabolic process] which results in increased abundance of Galactosylceramides, in Adipose Tissue, Brown (PMID 31048375)
- [[Dietary Fats results in increased susceptibility to CKD732] which affects fatty acid metabolic process] which results in increased abundance of Glucosylceramides, in Adipose Tissue, Brown (PMID 31048375)
- CKD732 promotes the reaction [Norepinephrine results in increased positive regulation of lipid catabolic process], in Adipocytes, Brown, Cells, Cultured (PMID 31048375)
- CKD732 results in decreased protein initiator methionine removal, in Adipose Tissue, Brown (PMID 31048375)
